Pathway: lipoprotein biosynthesis (diacylglyceryl transfer)
Organism: Solidesulfovibrio magneticus (strain ATCC 700980 / DSM 13731 / RS-1) (Desulfovibrio magneticus)

Class: Protein modification

Member: Phosphatidylglycerol--prolipoprotein diacylglyceryl transferase, gene lgt (DMR_25510), UniProt C4XU20, EC 2.5.1.145
  L-cysteinyl-[prolipoprotein] + a 1,2-diacyl-sn-glycero-3-phospho-(1'-sn-glycerol) = an S-1,2-diacyl-sn-glyceryl-L-cysteinyl-[prolipoprotein] + sn-glycerol 1-phosphate + H(+) [RHEA:56712]
  Location: Cell inner membrane; Multi-pass membrane protein
  Function: Catalyzes the transfer of the diacylglyceryl group from phosphatidylglycerol to the sulfhydryl group of the N-terminal cysteine of a prolipoprotein, the first step in the formation of mature lipoproteins.
  Evidence for the pathway: by sequence model
